Pglyrp1
Organism: Mus musculus
Protein name: Peptidoglycan recognition protein 1

Receptors in cell-cell communication lists:
- Trem1 (Triggering receptor expressed on myeloid cells 1): listed by ConnectomeDB2025, LIANA mouse consensus, NicheNet v1; inferred from the human pair; predicted; PMID 25595774
- Ccr5 (C-C chemokine receptor type 5): listed by ConnectomeDB2025; inferred from the human pair; PMID 30713770
- Cxcr3 (C-X-C chemokine receptor type 3): listed by ConnectomeDB2025; inferred from the human pair; PMID 30713770
- Tnfrsf1a (Tumor necrosis factor receptor superfamily member 1A): listed by ConnectomeDB2025; PMID 34163464